Pathway: flavonoid biosynthesis
Organism: Sarocladium attenuatum (Sheath rot disease fungus)

Class: Secondary metabolite biosynthesis

Member: Methyltransferase sarcD, gene sarcD (SACATT_006292), UniProt P0DYL5, EC 2.1.1.-
  Function: Methyltransferase; part of the gene cluster that mediates the biosynthesis of the alkylresorcinols called sarocladones (PubMed:41636395). Within the pathway, sarcD catalyzes the methylation of the resorcinol phenol (10-OH) of sarocladone A to yield the methoxy analog sarocladone I (PubMed:41636395). The biosynthesis of sarocladones begins with sarcA that collaborates with the type III polyketide synthase sarcB to produce sarocladones A, B and C. The O-methyltransferase sarcD methylates the resorcinol phenol (10-OH) of sarocladone A, affording the methoxy analog sarocladone I. The FAD-dependent oxidoreductase sarcC then oxidizes the resorcinol core in sarocladone I at the C-11 position to generate sarocladone D. Sarsocladones E, F and G are probably artifacts arising from sarocladone D, and sarocladone H is likely a pathway shunt product that undergoes oxidation by sarcC (PubMed:41636395).
  Evidence for the pathway: experimental (PMID:41636395)
